Ligand: Ilp5
Organism: Drosophila melanogaster
Protein name: Insulin-like peptide 5

Receptors in cell-cell communication lists:
- InR (Insulin-like receptor): listed by FlyPhoneDB, FlyPhoneDB2; INSULIN signaling pathway; high rank; annotation
- CG8668: listed by FlyPhoneDB2; other; low rank; prediction
- Eph: listed by FlyPhoneDB2; other; low rank; prediction
- ItgaPS4 (Integrin alpha-PS4): listed by FlyPhoneDB2; other; moderate rank; prediction
- ItgaPS5 (Integrin alpha-PS5): listed by FlyPhoneDB2; other; moderate rank; prediction
- Nep7: listed by FlyPhoneDB2; other; low rank; prediction
- Nepl12: listed by FlyPhoneDB2; other; low rank; prediction
- Tapdelta: listed by FlyPhoneDB2; other; low rank; prediction
- VhaAC45 (V-type proton ATPase subunit S1): listed by FlyPhoneDB2; other; low rank; prediction
- babo (Receptor protein serine/threonine kinase babo): listed by FlyPhoneDB2; other; moderate rank; prediction
- flz (Serine protease filzig): listed by FlyPhoneDB2; other; low rank; prediction
- if (Integrin alpha-PS2): listed by FlyPhoneDB2; other; moderate rank; prediction
- put (Receptor protein serine/threonine kinase put): listed by FlyPhoneDB2; other; moderate rank; prediction
- scb (Integrin alpha-PS3): listed by FlyPhoneDB2; other; moderate rank; prediction